Reaction: reduced 2[4Fe-4S]-[ferredoxin] + formaldehyde + glycine = oxidized 2[4Fe-4S]-[ferredoxin] + sarcosine + H2O
Not balanced or not checked.
Compounds:
- reduced 2[4Fe-4S]-[ferredoxin] (MNXM1089883; rheaG:10002)
- formaldehyde (MNXM1364673; chebi:16842), CH2O, charge 0, SMILES [H]C([H])=O
- glycine (MNXM29; chebi:57305), C2H5NO2, charge 0, SMILES [NH3+]CC(=O)[O-]
- oxidized 2[4Fe-4S]-[ferredoxin] (MNXM1089884; rheaG:10004)
- sarcosine (MNXM300; chebi:57433), C3H7NO2, charge 0, SMILES C[NH2+]CC(=O)[O-]
- H2O (WATER; mnx:WATER), H2O, charge 0, SMILES [H]O[H]

The same reaction in each source database:
- Rhea: oxidized 2[4Fe-4S]-[ferredoxin] + sarcosine + H2O = reduced 2[4Fe-4S]-[ferredoxin] + glycine + formaldehyde + 2 H(+)

Names: N,N-dimethylglycine/sarcosine dehydrogenase (ferredoxin)
EC numbers: 1.5.7.3 (N,N-dimethylglycine/sarcosine dehydrogenase (ferredoxin))
Source identifiers: Rhea 74155
MetaNetX MNXR202047
